One subsystem of OptFlux repository model iRsp1095, a genome-scale metabolic model of an organism that the file does not name: 11 reactions.

- NAD + D-Sorbitol ⇌ D-Fructose + H + NADH in the cytosol. sorbitol dehydrogenase, no gene assigned.
- NAD + Mannitol ⇌ D-Fructose + H + NADH in the cytosol. mannitol dehydrogenase, no gene assigned.
- D-Fructose + ATP → H + D-Fructose6-phosphate + ADP in the cytosol. putative fructokinase, no gene assigned.
- D-Mannose6-phosphate ⇌ D-Fructose6-phosphate in the cytosol. D-mannose-6-phosphate aldose-ketose-isomerase, no gene assigned.
- D-Glyceraldehyde3-phosphate ⇌ Glyceronephosphate in the cytosol. triosephosphate isomerase, no gene assigned.
- D-Fructose1-phosphate + ATP → H + D-Fructose1,6-bisphosphate + ADP in the cytosol. 1-phosphofructokinase, no gene assigned.
- D-Mannose6-phosphate ⇌ D-Mannose1-phosphate in the cytosol. phosphomannomutase, no gene assigned.
- D-Mannose1-phosphate + H + GDP ⇌ GDP-mannose + Orthophosphate in the cytosol. mannose-1-phosphate guanylyltransferase (GDP), no gene assigned.
- GDP-mannose ⇌ GDP-4-dehydro-6-deoxy-D-mannose + H2O in the cytosol. NAD-dependent epimerase/dehydratase, no gene assigned.
- NADP + GDP-L-fucose ⇌ GDP-4-dehydro-6-deoxy-D-mannose + H + NADPH in the cytosol. putative nucleotide di-P-sugar epimerase or dehydratase, no gene assigned.
- D-Arabitol + NAD ⇌ D-Ribulose + H + NADH in the cytosol. mannitol dehydrogenase, no gene assigned.

Subsystem: Fructose and mannose metabolism